N-(4-cyano-benzo(b)thiophene-2-carbonyl)guanidine
Homo sapiens, Comparative Toxicogenomics Database, MeSH C507425

Interactions in context:
- CYP1A2 protein results in increased hydroxylation of N-(4-cyano-benzo(b)thiophene-2-carbonyl)guanidine (PMID 16857327)
- CYP2C19 protein results in increased hydroxylation of N-(4-cyano-benzo(b)thiophene-2-carbonyl)guanidine (PMID 16857327)
- CYP3A4 protein results in increased hydroxylation of N-(4-cyano-benzo(b)thiophene-2-carbonyl)guanidine (PMID 16857327)
